Caption: De novo synthesis of acyl donors via central carbon metabolism in Streptococcus. Activated acyl donors, the substrates for the luxABCDE machinery, are made by the breakdown of fatty acids through β-oxidation (denoted as green region) or by the synthesis of an activated carrier protein (ACP)-containing metabolites via fatty acid biosynthesis (denoted as salmon region). Since S. pyogenes lacks the β-oxidation pathway, all substrates for light production in Strep. Xen20 are created by acetyl-coenzyme A (CoA)-dependent fatty acid biosynthesis generated by homolactic fermentation (denoted as blue box). The asterisk indicates the sole carbon sources tested. Allosteric activators, such as inorganic phosphate (Pi), fructose bisphosphate (FBP), and glucose-6-phosphate (G6P) are shown in green text, and allosteric inhibitors, including adenosine triphosphate (ATP), nicotinamide adenine dinucleotide (NAD +), and triose phosphate (triose-P), are shown in red text. Abbreviations used in here is as follows: histidine-containing carrier protein (HPr), phosphorylated HPr [HPr(Ser-P)], phosphoenolpyruvate (PEP), and 1,3-bisphosphoglyceric acid (BPG).
Paper: Sugar Shock: Probing Streptococcus pyogenes Metabolism Through Bioluminescence Imaging. Richard W. Davis, et al. Front Microbiol. 2022;13:864014. PMC9203041, F3
Pathway figure: Sugar Shock: Probing Streptococcus pyogenes Metabolism Through Bioluminescence Imaging
